EC 1.14.14.154: sterol 14alpha-demethylase (BRENDA) (part 1 of 8)
Reaction: a 14alpha-formylsteroid + [reduced NADPH-hemoprotein reductase] + O2 = a DELTA14-steroid + formate + [oxidized NADPH-hemoprotein reductase] + H2O
Class: Oxidoreductases > Acting on paired donors, with incorporation or reduction of molecular oxygen > With reduced flavin or flavoprotein as one donor, and incorporation of one atom of oxygen into the other donor
Synonyms: 14-alpha sterol demethylase, 14-demethylase, 14alpha-demethylase, 14alpha-lanosterol demethylase, 14alpha-methylsterol 14alpha-demethylase, 14alpha-sterol demethylase, 14DM, AF_14DM, C- I4 demethylase, CACYP51, CA_14DM, CYP51, Cyp51A, CYP51A1, CYP51Ap, CYP51B, CYP51b1, CYP51Bp, CYP51F1, CYP51G1, CYPL1, cytochrome CYP51, cytochrome P 450 CYP51, cytochrome P-450 lanosterol 14alpha-demethylase, cytochrome P-450-dependent 14alpha-sterol demethylase, cytochrome P-450-dependent obtusifoliol 14alpha-demethylase, cytochrome P-450/14DM, cytochrome P-45014DM, cytochrome P450 14alpha-demethylase, cytochrome P450 14DM, cytochrome P450 51, cytochrome P450 CYP51, cytochrome P450 lanosterol 14alpha-demethylase, cytochrome P450 sterol 14alpha-demethylase, cytochrome-P450 14alpha-demethylase, demethylase, methylsterol 14alpha-, eburicol 14 alpha-demethylase, eburicol 14alpha-demethylase, EC 1.14.13.70, ERG11, Erg11p, lanosterol 14 alpha-demethylase, lanosterol 14-alpha demethylase, lanosterol 14-demethylase, lanosterol 14alpha-demethylase, lanosterol 14alpha-methyldemethylase, lanosterol C-14 demethylase, lanosterol demethylase, lanosterol-14alpha-demethylase, LDM, methylsterol 14alpha-demethylase (P 450 CYP51), More, Obtusifoliol 14-alpha demethylase, obtusifoliol 14-demethylase, obtusifoliol 14alpha-demethylase, obtusifoliol-metabolizing 14alpha-demethylase, obtusufoliol 14-demethylase, P 450 lanosterol C-14 demethylase, P-450 lanosterol demethylase, P-45014DM, P-45014DM-containing monooxygenase system, P-450OBT 14DM, P450 14alpha-lanosterol demethylases A, P450 14alpha-lanosterol demethylases B, P450(14DM), P450-14DM, P450-L1A1, P45014DM, PCERG11, rLDM, sterol 14-alpha demethylase, sterol 14-demethylase, sterol 14-demethylase P450, sterol 14alpha-demethylase, sterol 14alpha-demethylase (CYP51), sterol 14alpha-demethylase cytochrome P 450, sterol 14alpha-demethylase P450, sterol C14 demethylase, sterol C14-demethylase, sterol demethylase P450, sterol-14alpha-demethylase, TC14DM
KEGG pathways: Biosynthesis of secondary metabolites; Steroid biosynthesis
BRENDA pathways: cholesterol biosynthesis
MetaCyc pathways: 24-epi-campesterol, fucosterol, and clionasterol biosynthesis (diatoms); cholesterol biosynthesis (algae, late side-chain reductase); cholesterol biosynthesis (diatoms); cholesterol biosynthesis (plants, early side-chain reductase); cholesterol biosynthesis II (via 24,25-dihydrolanosterol); ergosterol biosynthesis II; phytosterol biosynthesis (plants); zymosterol biosynthesis

Bak, S.; Kahn, R.A.; Olsen, C.E.; Halkier, B.A. Cloning and expression in Escherichia coli of the obtusifoliol 14alpha-demethylase of Sorghum bicolor (L.) Moench, a cytochrome P450 orthologous to the sterol 14alpha-demethylases (CYP51) from fungi and mammals (1997), Plant J., 11, 191-201.
Organisms: Arabidopsis thaliana, Candida albicans, Candida tropicalis, Rattus norvegicus, Saccharomyces cerevisiae, Schizosaccharomyces pombe, Ustilago maydis, [Candida] glabrata, Homo sapiens, Manihot esculenta, no activity in Escherichia coli, Penicillium italicum, Sinapis alba, Sinapis alba L., Sorghum bicolor, Zea mays
Protein: human [Homo sapiens]; Crantz [Manihot esculenta]; no endogenous sterol 14alpha-demethylase [no activity in Escherichia coli]; filamentous fungi [Penicillium italicum]; L. [Sinapis alba, Sinapis alba L.]; L., Moench [Sorghum bicolor]; maize [Zea mays]
Natural substrates and products: 24,25-dihydrolanosterol + [reduced NADPH-hemoprotein reductase] + O2 -> 4,4-dimethyl-5alpha-cholesta-8,14-dien-3beta-ol + formate + [oxidized NADPH-hemoprotein reductase] + H2O (8-lanosta-3beta-ol) [Rattus norvegicus, Saccharomyces cerevisiae]; 24,25-dihydrolanosterol + [reduced NADPH-hemoprotein reductase] + O2 -> 4,4-dimethyl-5alpha-cholesta-8,14-dien-3beta-ol + formate + [oxidized NADPH-hemoprotein reductase] + H2O (DHL) [Rattus norvegicus, Saccharomyces cerevisiae]; 24,25-dihydrolanosterol + [reduced NADPH-hemoprotein reductase] + O2 -> 4,4-dimethyl-5alpha-cholesta-8,14-dien-3beta-ol + formate + [oxidized NADPH-hemoprotein reductase] + H2O (8-lanosten-3beta-ol) [Rattus norvegicus, Saccharomyces cerevisiae]; 24,25-dihydrolanosterol + [reduced NADPH-hemoprotein reductase] + O2 -> 4,4-dimethyl-5alpha-cholesta-8,14-dien-3beta-ol + formate + [oxidized NADPH-hemoprotein reductase] + H2O (4,4,14alpha-trimethyl-5alpha-cholesta-8-en-3beta-ol) [Rattus norvegicus, Saccharomyces cerevisiae]; eburicol + [reduced NADPH-hemoprotein reductase] + O2 -> ? + formate + [oxidized NADPH-hemoprotein reductase] + H2O [Penicillium italicum]; lanosterol + [reduced NADPH-hemoprotein reductase] + O2 -> 4,4-dimethyl-5alpha-cholesta-8,14,24-trien-3beta-ol + formate + [oxidized NADPH-hemoprotein reductase] + H2O (lanosta-8,24-dien-3beta-ol) [Homo sapiens, Rattus norvegicus, Saccharomyces cerevisiae]; lanosterol + [reduced NADPH-hemoprotein reductase] + O2 -> 4,4-dimethyl-5alpha-cholesta-8,14,24-trien-3beta-ol + formate + [oxidized NADPH-hemoprotein reductase] + H2O (4,4,14alpha-trimethyl-5alpha-cholesta-8,24-dien-3beta-ol) [Homo sapiens, Rattus norvegicus, Saccharomyces cerevisiae]; biosynthetic enzyme with very narrow substrate specificity [Sorghum bicolor]; enzyme is a multifunctional cytochrome P450, which as the same active site catalyze demethylation in three consecutive NADPH- and O2-dependent hydroxylation reactions, resulting in the elimination of the methyl group as formic acid and the introduction of a double bond at the DELTA14 position [Sorghum bicolor]; catalyzes an essential step in sterol biosynthesis as evidenced by the absence of a 14alpha-methyl group in all known functional sterols, removal of the 14alpha-methyl group is essential [Sorghum bicolor]; enzyme of sterol biosynthetic pathway [Homo sapiens, Rattus norvegicus, Saccharomyces cerevisiae, Zea mays, Schizosaccharomyces pombe, Candida albicans, Candida tropicalis, Sorghum bicolor, Ustilago maydis, Penicillium italicum]; enzyme of plant sterol, phytosterol, biosynthesis [Zea mays, Sorghum bicolor]; obtusifoliol + [reduced NADPH-hemoprotein reductase] + O2 -> 4alpha-methyl-5alpha-ergosta-8,14,24(28)-trien-3beta-ol + formate + [oxidized NADPH-hemoprotein reductase] + H2O (4alpha,14alpha-dimethyl-24-methylene-5alpha-cholesta-8-en-3beta-ol) [Zea mays, Sorghum bicolor]; obtusifoliol + [reduced NADPH-hemoprotein reductase] + O2 -> 4alpha-methyl-5alpha-ergosta-8,14,24(28)-trien-3beta-ol + formate + [oxidized NADPH-hemoprotein reductase] + H2O (4alpha,14alpha-dimethyl-5alpha-ergosta-8,24(28)-dien-3beta-ol) [Zea mays, Sorghum bicolor]
Substrates and products: 24,25-dihydrolanosterol + [reduced NADPH-hemoprotein reductase] + O2 -> 4,4-dimethyl-5alpha-cholesta-8,14-dien-3beta-ol + formate + [oxidized NADPH-hemoprotein reductase] + H2O (8-lanosta-3beta-ol) [Homo sapiens, Candida albicans, Candida tropicalis, [Candida] glabrata]; 24,25-dihydrolanosterol + [reduced NADPH-hemoprotein reductase] + O2 -> 4,4-dimethyl-5alpha-cholesta-8,14-dien-3beta-ol + formate + [oxidized NADPH-hemoprotein reductase] + H2O (DHL) [Homo sapiens, Candida albicans, Candida tropicalis, [Candida] glabrata]; 24,25-dihydrolanosterol + [reduced NADPH-hemoprotein reductase] + O2 -> 4,4-dimethyl-5alpha-cholesta-8,14-dien-3beta-ol + formate + [oxidized NADPH-hemoprotein reductase] + H2O (8-lanosten-3beta-ol) [Homo sapiens, Candida albicans, Candida tropicalis, [Candida] glabrata]; 24,25-dihydrolanosterol + [reduced NADPH-hemoprotein reductase] + O2 -> 4,4-dimethyl-5alpha-cholesta-8,14-dien-3beta-ol + formate + [oxidized NADPH-hemoprotein reductase] + H2O (4,4,14alpha-trimethyl-5alpha-cholesta-8-en-3beta-ol) [Homo sapiens, Candida albicans, Candida tropicalis, [Candida] glabrata]; eburicol + O2 + [reduced NADPH-hemoprotein reductase] + O2 -> 2-(3-hydroxy-4,4,10,13-tetramethyl-2,3,4,5,6,7,10,11,12,13,16,17-dodecahydro-1H-cyclopenta[a]phenanthren-17-yl)-6-methyl-5-methylene-heptanoic acid + formate + [oxidized NADPH-hemoprotein reductase] + H2O [Penicillium italicum]; lanosterol + [reduced NADPH-hemoprotein reductase] + O2 -> 4,4-dimethyl-5alpha-cholesta-8,14,24-trien-3beta-ol + formate + [oxidized NADPH-hemoprotein reductase] + H2O (lanosta-8,24-dien-3beta-ol) [Candida albicans, Candida tropicalis, [Candida] glabrata]; lanosterol + [reduced NADPH-hemoprotein reductase] + O2 -> 4,4-dimethyl-5alpha-cholesta-8,14,24-trien-3beta-ol + formate + [oxidized NADPH-hemoprotein reductase] + H2O (4,4,14alpha-trimethyl-5alpha-cholesta-8,24-dien-3beta-ol) [Candida albicans, Candida tropicalis, [Candida] glabrata]; substrate specificity [Rattus norvegicus, Saccharomyces cerevisiae, Zea mays, Sorghum bicolor]; substrate binding spectra [Sorghum bicolor]; biosynthetic enzyme with very narrow substrate specificity [Zea mays]; plant sterol 14alpha-demethylase have high substrate specificity [Zea mays, Sorghum bicolor]; obtusifoliol + [reduced NADPH-hemoprotein reductase] + O2 -> 4alpha-methyl-5alpha-ergosta-8,14,24(28)-trien-3beta-ol + formate + [oxidized NADPH-hemoprotein reductase] + H2O (4alpha,14alpha-dimethyl-24-methylene-5alpha-cholesta-8-en-3beta-ol) [Saccharomyces cerevisiae]; obtusifoliol + [reduced NADPH-hemoprotein reductase] + O2 -> 4alpha-methyl-5alpha-ergosta-8,14,24(28)-trien-3beta-ol + formate + [oxidized NADPH-hemoprotein reductase] + H2O (catalyzes 14alpha-demethylation of obtusifoliol) [Saccharomyces cerevisiae, Zea mays, Sorghum bicolor]; obtusifoliol + [reduced NADPH-hemoprotein reductase] + O2 -> 4alpha-methyl-5alpha-ergosta-8,14,24(28)-trien-3beta-ol + formate + [oxidized NADPH-hemoprotein reductase] + H2O (4alpha,14alpha-dimethyl-5alpha-ergosta-8,24(28)-dien-3beta-ol) [Saccharomyces cerevisiae]
Cofactors: cytochrome P450 [Homo sapiens, Rattus norvegicus, Saccharomyces cerevisiae, Zea mays, Arabidopsis thaliana, Schizosaccharomyces pombe, Candida albicans, Candida tropicalis, Sorghum bicolor, Ustilago maydis, Manihot esculenta, Sinapis alba, Penicillium italicum, [Candida] glabrata]; heme (hemoprotein) [Sorghum bicolor]; heme (heme-thiolate enzyme) [Homo sapiens, Rattus norvegicus, Saccharomyces cerevisiae, Zea mays, Arabidopsis thaliana, Schizosaccharomyces pombe, Candida albicans, Candida tropicalis, Sorghum bicolor, Ustilago maydis, Manihot esculenta, Sinapis alba, Penicillium italicum, [Candida] glabrata]
Inhibitors (-): azole antifungal agents (specific inhibitors) [Rattus norvegicus, Saccharomyces cerevisiae, Sorghum bicolor]
Localisation: membrane [Rattus norvegicus]; membrane (membrane-bound) [Zea mays, Sorghum bicolor]; microsome [Rattus norvegicus, Saccharomyces cerevisiae, Zea mays, Sorghum bicolor]
Source tissue: seedling [Zea mays, Sorghum bicolor]
pH optimum: 7.9 (assay at) [Sorghum bicolor]
Temperature optimum: 30 °C (assay at) [Saccharomyces cerevisiae, Zea mays, Sorghum bicolor]
Cloning: cDNA cloning of Sorghum CYP51and functional expression in Escherichia coli JM109 in high levels [Sorghum bicolor]
Purification: recombinant sorghum CYP51 [Sorghum bicolor]
Application: agriculture (target enzyme for azole antifungal agents. These specific inhibitors are of great importance as plant growth regulators, fungicides and herbicides in the agricultural and medical fields) [Saccharomyces cerevisiae, Zea mays, Sorghum bicolor]; medicine [Rattus norvegicus]; medicine (target enzyme for azole antifungal agents. These specific inhibitors are of great importance as plant growth regulators, fungicides and herbicides in the agricultural and medical fields) [Saccharomyces cerevisiae, Zea mays, Sorghum bicolor]; pharmacology [Rattus norvegicus]; pharmacology (target enzyme for azole antifungal agents. These specific inhibitors are of great importance as plant growth regulators, fungicides and herbicides in the agricultural and medical fields) [Saccharomyces cerevisiae, Zea mays, Sorghum bicolor]

Aoyama, Y.; Yoshida, Y. Different substrate specificities of lanosterol 14alpha-demethylase (P-45014DM) of Saccharomyces cerevisiae and rat liver for 24-methylene-24,25-dihydrolanosterol and 24,25-dihydrolanosterol (1991), Biochem. Biophys. Res. Commun., 178, 1064-1071.
Organisms: Rattus norvegicus, Saccharomyces cerevisiae
Protein: male sprague-dawley rats [Rattus norvegicus]
Natural substrates and products: 24,25-dihydrolanosterol + [reduced NADPH-hemoprotein reductase] + O2 -> 4,4-dimethyl-5alpha-cholesta-8,14-dien-3beta-ol + formate + [oxidized NADPH-hemoprotein reductase] + H2O (8-lanosta-3beta-ol) [Rattus norvegicus, Saccharomyces cerevisiae]; 24,25-dihydrolanosterol + [reduced NADPH-hemoprotein reductase] + O2 -> 4,4-dimethyl-5alpha-cholesta-8,14-dien-3beta-ol + formate + [oxidized NADPH-hemoprotein reductase] + H2O (DHL) [Rattus norvegicus, Saccharomyces cerevisiae]; 24,25-dihydrolanosterol + [reduced NADPH-hemoprotein reductase] + O2 -> 4,4-dimethyl-5alpha-cholesta-8,14-dien-3beta-ol + formate + [oxidized NADPH-hemoprotein reductase] + H2O (8-lanosten-3beta-ol) [Rattus norvegicus, Saccharomyces cerevisiae]; 24,25-dihydrolanosterol + [reduced NADPH-hemoprotein reductase] + O2 -> 4,4-dimethyl-5alpha-cholesta-8,14-dien-3beta-ol + formate + [oxidized NADPH-hemoprotein reductase] + H2O (4,4,14alpha-trimethyl-5alpha-cholesta-8-en-3beta-ol) [Rattus norvegicus, Saccharomyces cerevisiae]; 24,25-dihydrolanosterol + [reduced NADPH-hemoprotein reductase] + O2 -> 4,4-dimethyl-5alpha-cholesta-8,14-dien-3beta-ol + formate + [oxidized NADPH-hemoprotein reductase] + H2O (not the natural substrate) [Saccharomyces cerevisiae]; lanosterol + [reduced NADPH-hemoprotein reductase] + O2 -> 4,4-dimethyl-5alpha-cholesta-8,14,24-trien-3beta-ol + formate + [oxidized NADPH-hemoprotein reductase] + H2O (natural substrate) [Rattus norvegicus, Saccharomyces cerevisiae]; lanosterol + [reduced NADPH-hemoprotein reductase] + O2 -> 4,4-dimethyl-5alpha-cholesta-8,14,24-trien-3beta-ol + formate + [oxidized NADPH-hemoprotein reductase] + H2O (lanosta-8,24-dien-3beta-ol) [Rattus norvegicus, Saccharomyces cerevisiae]; lanosterol + [reduced NADPH-hemoprotein reductase] + O2 -> 4,4-dimethyl-5alpha-cholesta-8,14,24-trien-3beta-ol + formate + [oxidized NADPH-hemoprotein reductase] + H2O (4,4,14alpha-trimethyl-5alpha-cholesta-8,24-dien-3beta-ol) [Rattus norvegicus, Saccharomyces cerevisiae]; removal of 14alpha-methyl group, C32, from 14alpha-methylated precursor sterols is an essential step of sterol biosynthesis in eukaryotes [Rattus norvegicus, Saccharomyces cerevisiae]; enzyme of cholesterol biosynthesis [Rattus norvegicus]; enzyme of ergosterol biosynthesis [Saccharomyces cerevisiae]; enzyme of sterol biosynthetic pathway [Rattus norvegicus, Saccharomyces cerevisiae]
Substrates and products: 24-methylene-24,25-dihydrolanosterol + [reduced NADPH-hemoprotein reductase] + O2 -> 4,4-dimethyl-ergosta-8,14,24(28)-trien-3beta-ol + formate + [oxidized NADPH-hemoprotein reductase] + H2O (poorest substrate, catalyzes 14alpha-demethylation of 24-methylene-DHL, but activity is considerably lower than that for lanosterol and for 24,25-dihydrolanosterol, DHL) [Rattus norvegicus]; 24-methylene-24,25-dihydrolanosterol + [reduced NADPH-hemoprotein reductase] + O2 -> 4,4-dimethyl-ergosta-8,14,24(28)-trien-3beta-ol + formate + [oxidized NADPH-hemoprotein reductase] + H2O (4,4,14alpha-trimethylergosta-8,24(28)-dien-3beta-ol) [Rattus norvegicus, Saccharomyces cerevisiae]; 24-methylene-24,25-dihydrolanosterol + [reduced NADPH-hemoprotein reductase] + O2 -> 4,4-dimethyl-ergosta-8,14,24(28)-trien-3beta-ol + formate + [oxidized NADPH-hemoprotein reductase] + H2O (activity for 24-methylene-DHL is considerably higher, 4fold, than that for 24,25-dihydrolanosterol, DHL) [Saccharomyces cerevisiae]; 24-methylene-24,25-dihydrolanosterol + [reduced NADPH-hemoprotein reductase] + O2 -> 4,4-dimethyl-ergosta-8,14,24(28)-trien-3beta-ol + formate + [oxidized NADPH-hemoprotein reductase] + H2O (24-methylenelanost-8-en-3beta-ol, 24-methylene-DHL) [Rattus norvegicus, Saccharomyces cerevisiae]; 24-methylene-24,25-dihydrolanosterol + [reduced NADPH-hemoprotein reductase] + O2 -> 4,4-dimethyl-ergosta-8,14,24(28)-trien-3beta-ol + formate + [oxidized NADPH-hemoprotein reductase] + H2O (about 60% activity to that of lanosterol) [Saccharomyces cerevisiae]; lanosterol + [reduced NADPH-hemoprotein reductase] + O2 -> 4,4-dimethyl-5alpha-cholesta-8,14,24-trien-3beta-ol + formate + [oxidized NADPH-hemoprotein reductase] + H2O (best substrate) [Rattus norvegicus, Saccharomyces cerevisiae]; substrate specificity [Rattus norvegicus, Saccharomyces cerevisiae]
Cofactors: cytochrome P450 [Rattus norvegicus, Saccharomyces cerevisiae]; heme (heme-thiolate enzyme) [Rattus norvegicus, Saccharomyces cerevisiae]
Inhibitors (-): 24,25-dihydrolanosterol (8.3% inhibition of 24-methylene-24,25-dihydrolanosterol demethylation, no inhibition of lanosterol demethylation) [Saccharomyces cerevisiae]; 24-methylene-24,25-dihydrolanosterol (21.6% inhibition of lanosterol demethylation, 55.3% inhibition of 24,25-dihydrolanosterol demethylation) [Saccharomyces cerevisiae]; azole antifungal agents (specific inhibitors) [Rattus norvegicus, Saccharomyces cerevisiae]; lanosterol (63% inhibition of 24-methylene-24,25-dihydrolanosterol demethylation, 74.9% inhibition of 24,25-dihydrolanosterol demethylation) [Saccharomyces cerevisiae]
KM: 0.0067 mM for lanosterol [Saccharomyces cerevisiae]; 0.0087 mM for 24-methylene-24,25-dihydrolanosterol [Saccharomyces cerevisiae]
Localisation: cytoplasm [Rattus norvegicus]; microsome [Rattus norvegicus, Saccharomyces cerevisiae]
Source tissue: liver [Rattus norvegicus]
Temperature optimum: 30 °C (assay at) [Saccharomyces cerevisiae]; 30 °C (aerobic conditions) [Saccharomyces cerevisiae]; 37 °C (assay at) [Rattus norvegicus]
Application: agriculture (target enzyme for azole antifungal agents. These specific inhibitors are of great importance as plant growth regulators, fungicides and herbicides in the agricultural and medical fields) [Saccharomyces cerevisiae]; medicine [Rattus norvegicus]; medicine (target enzyme for azole antifungal agents. These specific inhibitors are of great importance as plant growth regulators, fungicides and herbicides in the agricultural and medical fields) [Saccharomyces cerevisiae]; pharmacology [Rattus norvegicus]; pharmacology (target enzyme for azole antifungal agents. These specific inhibitors are of great importance as plant growth regulators, fungicides and herbicides in the agricultural and medical fields) [Saccharomyces cerevisiae]

Aoyama, Y.; Yoshida, Y. The 4beta-methyl group of substrate does not affect the activity of lanosterol 14alpha-demethylase (P-45014DM) of yeast: Difference between the substrate recognition by yeast and plant sterol 14alpha-demethylases (1992), Biochem. Biophys. Res. Commun., 183, 1266-1272.
Organisms: Embryophyta, Saccharomyces cerevisiae
Protein: higher plants [Embryophyta]
Natural substrates and products: lanosterol + [reduced NADPH-hemoprotein reductase] + O2 -> 4,4-dimethyl-5alpha-cholesta-8,14,24-trien-3beta-ol + formate + [oxidized NADPH-hemoprotein reductase] + H2O (natural substrate) [Saccharomyces cerevisiae]; lanosterol + [reduced NADPH-hemoprotein reductase] + O2 -> 4,4-dimethyl-5alpha-cholesta-8,14,24-trien-3beta-ol + formate + [oxidized NADPH-hemoprotein reductase] + H2O (lanosta-8,24-dien-3beta-ol) [Saccharomyces cerevisiae]; lanosterol + [reduced NADPH-hemoprotein reductase] + O2 -> 4,4-dimethyl-5alpha-cholesta-8,14,24-trien-3beta-ol + formate + [oxidized NADPH-hemoprotein reductase] + H2O (4,4,14alpha-trimethyl-5alpha-cholesta-8,24-dien-3beta-ol) [Saccharomyces cerevisiae]; enzyme of sterol biosynthetic pathway [Saccharomyces cerevisiae, Embryophyta]; 14alpha-demethylation is a key step of sterol biosynthesis in eukaryotes [Saccharomyces cerevisiae, Embryophyta]; enzyme of plant sterol, phytosterol, biosynthesis [Embryophyta]; obtusifoliol + [reduced NADPH-hemoprotein reductase] + O2 -> 4alpha-methyl-5alpha-ergosta-8,14,24(28)-trien-3beta-ol + formate + [oxidized NADPH-hemoprotein reductase] + H2O (4alpha,14alpha-dimethyl-24-methylene-5alpha-cholesta-8-en-3beta-ol) [Embryophyta]; obtusifoliol + [reduced NADPH-hemoprotein reductase] + O2 -> 4alpha-methyl-5alpha-ergosta-8,14,24(28)-trien-3beta-ol + formate + [oxidized NADPH-hemoprotein reductase] + H2O (4alpha,14alpha-dimethyl-5alpha-ergosta-8,24(28)-dien-3beta-ol) [Embryophyta]
Substrates and products: 24,25-dihydrolanosterol + [reduced NADPH-hemoprotein reductase] + O2 -> 4,4-dimethyl-5alpha-cholesta-8,14-dien-3beta-ol + formate + [oxidized NADPH-hemoprotein reductase] + H2O (8-lanosta-3beta-ol) [Saccharomyces cerevisiae]; 24,25-dihydrolanosterol + [reduced NADPH-hemoprotein reductase] + O2 -> 4,4-dimethyl-5alpha-cholesta-8,14-dien-3beta-ol + formate + [oxidized NADPH-hemoprotein reductase] + H2O (DHL) [Saccharomyces cerevisiae]; 24,25-dihydrolanosterol + [reduced NADPH-hemoprotein reductase] + O2 -> 4,4-dimethyl-5alpha-cholesta-8,14-dien-3beta-ol + formate + [oxidized NADPH-hemoprotein reductase] + H2O (8-lanosten-3beta-ol) [Saccharomyces cerevisiae]; 24,25-dihydrolanosterol + [reduced NADPH-hemoprotein reductase] + O2 -> 4,4-dimethyl-5alpha-cholesta-8,14-dien-3beta-ol + formate + [oxidized NADPH-hemoprotein reductase] + H2O (4,4,14alpha-trimethyl-5alpha-cholesta-8-en-3beta-ol) [Saccharomyces cerevisiae]; 24,28-dihydroobtusifoliol + [reduced NADPH-hemoprotein reductase] + O2 -> 4alpha-methyl-5alpha-ergosta-8,14-dien-3beta-ol + formate + [oxidized NADPH-hemoprotein reductase] + H2O (good substrate, 75% of activity to obtusifoliol) [Embryophyta]; 24,28-dihydroobtusifoliol + [reduced NADPH-hemoprotein reductase] + O2 -> 4alpha-methyl-5alpha-ergosta-8,14-dien-3beta-ol + formate + [oxidized NADPH-hemoprotein reductase] + H2O (very poor substrate, about 10% of obtusifoliol demethylation, activity disappears in the presence of same concentration of lanosterol, 24-methylene-24,25-dihydrolanosterol, obtusifoliol or 24,25-dihydrolanosterol) [Saccharomyces cerevisiae]; 24,28-dihydroobtusifoliol + [reduced NADPH-hemoprotein reductase] + O2 -> 4alpha-methyl-5alpha-ergosta-8,14-dien-3beta-ol + formate + [oxidized NADPH-hemoprotein reductase] + H2O (DHO) [Saccharomyces cerevisiae, Embryophyta]; 24,28-dihydroobtusifoliol + [reduced NADPH-hemoprotein reductase] + O2 -> 4alpha-methyl-5alpha-ergosta-8,14-dien-3beta-ol + formate + [oxidized NADPH-hemoprotein reductase] + H2O (4alpha,14alpha-dimethyl-5alpha-ergosta-8-en-3beta-ol) [Saccharomyces cerevisiae, Embryophyta]; 24-methylene-24,25-dihydrolanosterol + [reduced NADPH-hemoprotein reductase] + O2 -> 4,4-dimethyl-ergosta-8,14,24(28)-trien-3beta-ol + formate + [oxidized NADPH-hemoprotein reductase] + H2O (good substrate) [Saccharomyces cerevisiae]; 24-methylene-24,25-dihydrolanosterol + [reduced NADPH-hemoprotein reductase] + O2 -> 4,4-dimethyl-ergosta-8,14,24(28)-trien-3beta-ol + formate + [oxidized NADPH-hemoprotein reductase] + H2O (4,4,14alpha-trimethylergosta-8,24(28)-dien-3beta-ol) [Saccharomyces cerevisiae]; 24-methylene-24,25-dihydrolanosterol + [reduced NADPH-hemoprotein reductase] + O2 -> 4,4-dimethyl-ergosta-8,14,24(28)-trien-3beta-ol + formate + [oxidized NADPH-hemoprotein reductase] + H2O (24-methylenelanost-8-en-3beta-ol, 24-methylene-DHL) [Saccharomyces cerevisiae]; lanosterol + [reduced NADPH-hemoprotein reductase] + O2 -> 4,4-dimethyl-5alpha-cholesta-8,14,24-trien-3beta-ol + formate + [oxidized NADPH-hemoprotein reductase] + H2O (best substrate) [Saccharomyces cerevisiae]; substrate specificity [Saccharomyces cerevisiae, Embryophyta]; 4beta-methyl group, C31, does not affect the activity of yeast P-45014DM, although removal reduces affinity for enzyme in some extent [Saccharomyces cerevisiae]; can not catalyze demethylation of sterols having 4beta-methyl group, favorably interacts with sterols having saturated side chain [Embryophyta]; yeast enzyme poorly metabolizes sterols having saturated side chain, plant enzyme shows considerable activity for such sterols [Saccharomyces cerevisiae, Embryophyta]; cycloartenol: not or very poor substrate [Saccharomyces cerevisiae]; 3-hydroxy group, the 8-lanostene conformation of sterol ring and the side-chain terminal, C25, C26, C27, are the essential structures of substrates for interacting with the yeast enzyme [Saccharomyces cerevisiae]; narrow substrate selectivity [Saccharomyces cerevisiae, Embryophyta]; substrate recognition [Saccharomyces cerevisiae, Embryophyta]
Substrates and products: obtusifoliol + [reduced NADPH-hemoprotein reductase] + O2 -> 4alpha-methyl-5alpha-ergosta-8,14,24(28)-trien-3beta-ol + formate + [oxidized NADPH-hemoprotein reductase] + H2O (4alpha,14alpha-dimethyl-24-methylene-5alpha-cholesta-8-en-3beta-ol) [Saccharomyces cerevisiae]; obtusifoliol + [reduced NADPH-hemoprotein reductase] + O2 -> 4alpha-methyl-5alpha-ergosta-8,14,24(28)-trien-3beta-ol + formate + [oxidized NADPH-hemoprotein reductase] + H2O (catalyzes 14alpha-demethylation of obtusifoliol) [Saccharomyces cerevisiae, Embryophyta]; obtusifoliol + [reduced NADPH-hemoprotein reductase] + O2 -> 4alpha-methyl-5alpha-ergosta-8,14,24(28)-trien-3beta-ol + formate + [oxidized NADPH-hemoprotein reductase] + H2O (4alpha,14alpha-dimethyl-5alpha-ergosta-8,24(28)-dien-3beta-ol) [Saccharomyces cerevisiae]
Cofactors: cytochrome P450 [Saccharomyces cerevisiae, Embryophyta]; heme (heme-thiolate enzyme) [Saccharomyces cerevisiae, Embryophyta]
Activators (+): Cycloartenol (activation of enzymatic reaction) [Saccharomyces cerevisiae]
Inhibitors (-): 24,25-dihydrolanosterol (16.4% inhibition of obtusifoliol 14alpha-demethylation) [Saccharomyces cerevisiae]; 24-methylene-24,25-dihydrolanosterol (47.4% inhibition of obtusifoliol 14alpha-demethylation) [Saccharomyces cerevisiae]; lanosterol (53.1% inhibition of obtusifoliol 14alpha-demethylation) [Saccharomyces cerevisiae]; no inhibition by 24,28-dihydroobtusifoliol [Saccharomyces cerevisiae]; obtusifoliol (24.4% inhibition of 24,25-dihydrolanosterol, DHL, demethylation, no inhibition of lanosterol and 24-methylene-24,25-dihydrolanosterol demethylation) [Saccharomyces cerevisiae]
KM: kinetic parameters [Saccharomyces cerevisiae]; 0.005 mM for lanosterol [Saccharomyces cerevisiae]; 0.0077 mM for 24-methylene-24,25-dihydrolanosterol [Saccharomyces cerevisiae]; 0.012 mM for obtusifoliol [Saccharomyces cerevisiae]; 0.017 mM for 24,25-dihydrolanosterol [Saccharomyces cerevisiae]
Temperature optimum: 30 °C (assay at) [Saccharomyces cerevisiae]

Aoyama, Y.; Yoshida, Y.; Sonoda, Y.; Sato, Y. Role of the 8-double bond of lanosterol in the enzyme-substrate interaction of cytochrome P-45014DM (lanosterol 14alpha-demethylase) (1989), Biochim. Biophys. Acta, 1001, 196-200.
Organisms: Saccharomyces cerevisiae
Reaction and mechanism: a 14alpha-methylsteroid + 3 [reduced NADPH-hemoprotein reductase] + 3 O2 = a DELTA14-steroid + formate + 3 [oxidized NADPH-hemoprotein reductase] + 4 H2O (mechanism)
Natural substrates and products: 24,25-dihydrolanosterol + [reduced NADPH-hemoprotein reductase] + O2 -> 4,4-dimethyl-5alpha-cholesta-8,14-dien-3beta-ol + formate + [oxidized NADPH-hemoprotein reductase] + H2O (8-lanosta-3beta-ol); 24,25-dihydrolanosterol + [reduced NADPH-hemoprotein reductase] + O2 -> 4,4-dimethyl-5alpha-cholesta-8,14-dien-3beta-ol + formate + [oxidized NADPH-hemoprotein reductase] + H2O (DHL); 24,25-dihydrolanosterol + [reduced NADPH-hemoprotein reductase] + O2 -> 4,4-dimethyl-5alpha-cholesta-8,14-dien-3beta-ol + formate + [oxidized NADPH-hemoprotein reductase] + H2O (8-lanosten-3beta-ol); 24,25-dihydrolanosterol + [reduced NADPH-hemoprotein reductase] + O2 -> 4,4-dimethyl-5alpha-cholesta-8,14-dien-3beta-ol + formate + [oxidized NADPH-hemoprotein reductase] + H2O (4,4,14alpha-trimethyl-5alpha-cholesta-8-en-3beta-ol); lanosterol + [reduced NADPH-hemoprotein reductase] + O2 -> 4,4-dimethyl-5alpha-cholesta-8,14,24-trien-3beta-ol + formate + [oxidized NADPH-hemoprotein reductase] + H2O (lanosta-8,24-dien-3beta-ol); lanosterol + [reduced NADPH-hemoprotein reductase] + O2 -> 4,4-dimethyl-5alpha-cholesta-8,14,24-trien-3beta-ol + formate + [oxidized NADPH-hemoprotein reductase] + H2O (4,4,14alpha-trimethyl-5alpha-cholesta-8,24-dien-3beta-ol)
Substrates and products: 7-lanosten-3beta-ol + [reduced NADPH-hemoprotein reductase] + O2 -> 4,4-dimethylcholesta-7,14-dien-3beta-ol + formate + [oxidized NADPH-hemoprotein reductase] + H2O (very low activity); 7-lanostene-3beta,32-diol + [reduced NADPH-hemoprotein reductase] + O2 -> 4,4-dimethylcholesta-7,14-dien-3beta-ol + formate + [oxidized NADPH-hemoprotein reductase] + H2O (very low activity); 8-lanostene-3beta,32-diol + [reduced NADPH-hemoprotein reductase] + O2 -> 4,4-dimethylcholesta-8,14-dien-3beta-ol + formate + [oxidized NADPH-hemoprotein reductase] + H2O; lanosterol + [reduced NADPH-hemoprotein reductase] + O2 -> 4,4-dimethyl-5alpha-cholesta-8,14,24-trien-3beta-ol + formate + [oxidized NADPH-hemoprotein reductase] + H2O (best substrate); 8-double bond of lanosterol plays an important critical role in enzyme-substrate interaction of cytochrome P-45014DM; no activity with 6-lanostene-3beta,32-diol and lanostane-3beta,32-diol; enzyme recognizes 8-lanostene structure and favourably interacts with 8-lanostene derivatives, can act also with substrates having 7-lanostene structure, utilizes them with lower efficiency than 8-lanostene derivatives; narrow substrate selectivity
Cofactors: cytochrome P450; heme (heme-thiolate enzyme)
Activators (+): 7-lanostene-3beta,32-diol (activation); 7-lanostene-3beta-ol (activation); 8-lanostene-3beta,32-diol (activation); 8-lanostene-3beta-ol (activation)
KM: kinetics; enzyme shows higher affinity for 8-lanostene conformation, such as lanosterol and 24,25-dihydrolanosterol, than for 7-lanostene one; affinity and activity for 7-lanosten-3beta-ol is very low, no exact Km; 0.0001 mM for 8-lanostene-3beta,32-diol; 0.003 mM for 7-lanostene-3beta,32-diol; 0.02 mM for 24,25-dihydrolanosterol (8-lanosten-3beta-ol)
pH optimum: 7.5 (assay at)
Temperature optimum: 30 °C (assay at); 30 °C (aerobic conditions)

Aoyama, Y.; Funae, Y.; Noshiro, M.; Horiuchi, T.; Yoshida, Y. Occurrence of a P450 showing high homology to yeast lanosterol 14-demethylase (P45014DM) in the rat liver (1994), Biochem. Biophys. Res. Commun., 201, 1320-1326.
Organisms: Candida albicans, Candida tropicalis, Rattus norvegicus, Saccharomyces cerevisiae, Embryophyta
Protein: higher plants [Embryophyta]
Natural substrates and products: enzyme of sterol biosynthetic pathway [Rattus norvegicus, Saccharomyces cerevisiae, Embryophyta, Candida albicans, Candida tropicalis]
Substrates and products: lanosterol + [reduced NADPH-hemoprotein reductase] + O2 -> 4,4-dimethyl-5alpha-cholesta-8,14,24-trien-3beta-ol + formate + [oxidized NADPH-hemoprotein reductase] + H2O (lanosta-8,24-dien-3beta-ol) [Rattus norvegicus, Saccharomyces cerevisiae, Candida albicans, Candida tropicalis]; lanosterol + [reduced NADPH-hemoprotein reductase] + O2 -> 4,4-dimethyl-5alpha-cholesta-8,14,24-trien-3beta-ol + formate + [oxidized NADPH-hemoprotein reductase] + H2O (4,4,14alpha-trimethyl-5alpha-cholesta-8,24-dien-3beta-ol) [Rattus norvegicus, Saccharomyces cerevisiae, Candida albicans, Candida tropicalis]
Cofactors: cytochrome P450 [Rattus norvegicus, Saccharomyces cerevisiae, Embryophyta, Candida albicans, Candida tropicalis]; heme (heme-thiolate enzyme) [Rattus norvegicus, Saccharomyces cerevisiae, Embryophyta, Candida albicans, Candida tropicalis]
Source tissue: liver [Rattus norvegicus]
Cloning: pRT-9 cDNA [Rattus norvegicus]; pRT-9 clone, pRT-9 protein is P45014DM [Rattus norvegicus]